Pathway figure: The biosynthetic pathway of mugineic acid family phytosiderophores (MAs) in graminaceous plants
Paper: Zinc – An Indispensable Micronutrient. Ashish Sharma, et al. Physiol Mol Biol Plants. 2013 Jan;19(1):11-20. PMC3550680, F2

Caption: The biosynthetic pathway of mugineic acid family phytosiderophores (MAs) in graminaceous plants. SAM S-Adenosyl-methionine, NA nicotianamine, DMA 2′-deoxymugineic acid, MA mugineic acid, HMA 3-hydroxymugineic acid, epiHDMA 3-epihydroxy-2′-deoxymugineic acid, epiHMA 3-epihydroxymugineic acid, SAMS S-adenosyl-methionine synthetase, NAS nicotianamine synthase, NAAT nicotianamine aminotransferase, DMAS 2′-deoxymugineic acid synthase, IDS2 dioxygenase catalyzing the hydroxylation of three positions of DMA and MA, IDS3 dioxygenase catalyzing the hydroxylation of 2′-positions of DMA and epiHDMA. (Source: Masuda et al. )
